Reaction: diphosphate + oxalyl-CoA + AMP = oxalate + ATP + CoA
Mass and charge balanced.

The same reaction in each source database:
- BiGG: AMP C10H12N5O7P + Oxalyl-CoA + Diphosphate = ATP C10H12N5O13P3 + Coenzyme A + Oxalate
- KEGG: ATP + Oxalate + CoA <=> AMP + Diphosphate + Oxalyl-CoA
- MetaCyc: coenzyme A + oxalate + ATP => oxalyl-CoA + diphosphate + AMP
- Rhea: oxalate + ATP + CoA = oxalyl-CoA + AMP + diphosphate
- ModelSEED: ATP + CoA + Oxalate = PPi + AMP + H+ + Oxalyl-CoA

Names: oxalate:CoA ligase (AMP-forming); Oxalate:CoA ligase (AMP-forming); R01558; oxalate-CoA ligase; oxalate-coa ligase; oxalyl coenzyme A synthetase; oxalyl-CoA synthetase; oxalate--CoA ligase
EC numbers: 6.2.1.8 (oxalate--CoA ligase)
Source identifiers: BiGG OXACOAL, KEGG R01558, MetaCyc OXALATE--COA-LIGASE-RXN, Rhea 18293, ModelSEED rxn01135
MetaNetX MNXR102232
